SARS-CoV-2 life cycle inside its host cell; starts when the S protein binding occurs with the ACE2 receptor
A review of novel coronavirus disease (COVID-19): based on genomic structure, phylogeny, current shreds of evidence, candidate vaccines, and drug repurposing. S. Udhaya Kumar, et al. 3 Biotech. 2021 Apr;11(4):198. PMC8003899, F1

The SARS-CoV-2 life cycle inside its host cell; starts when the S protein binding occurs with the ACE2 receptor. After the binding process, the S protein changes enable the fusion of the viral envelope via the cell membrane’s endosomal pathway. Then the RNA is released from the SARS-CoV-2 inside the host cell. The translation of the RNA genome into the viral replicase polyproteins, which produces various viral particles. A sequence of sub-genomic mRNAs are produced by discontinuous transcription and, at last, get translated into viral proteins. These viral proteins and RNA genome are organized in the endoplasmic reticulum and Golgi’s virions, which are further transported through the vesicles, and finally, exocytosis occurs
